RHEA:32487: Mn(2+)-dependent ADP-ribose/CDP-alcohol diphosphatase

Enzyme classification: EC 3.6.1.53, Mn(2+)-dependent ADP-ribose/CDP-alcohol diphosphatase
Equation: CDP-choline + H2O = phosphocholine + CMP + 2 H(+)
Left side:
- CDP-choline [CDP-choline(1−)]: CHEBI:58779; formula C14H25N4O11P2, charge -1; SMILES C[N+](C)(C)CCOP(=O)([O-])OP(=O)([O-])OC[C@H]1O[C@@H](n2ccc(N)nc2=O)[C@H](O)[C@@H]1O
- H2O [water]: CHEBI:15377; formula H2O, charge 0; SMILES O
Right side:
- phosphocholine [choline phosphate(1−)]: CHEBI:295975; formula C5H13NO4P, charge -1; SMILES C[N+](C)(C)CCOP(=O)([O-])[O-]
- CMP [cytidine 5'-monophosphate(2−)]: CHEBI:60377; formula C9H12N3O8P, charge -2; SMILES Nc1ccn([C@@H]2O[C@H](COP(=O)([O-])[O-])[C@@H](O)[C@H]2O)c(=O)n1
- 2 x H(+) [hydron]: CHEBI:15378; formula H, charge 1; SMILES [H+]
Reaction SMILES (left to right): C[N+](C)(C)CCOP(=O)([O-])OP(=O)([O-])OC[C@H]1O[C@@H](N2C=CC(N)=NC2=O)[C@H](O)[C@@H]1O.[H]O[H]>>C[N+](C)(C)CCOP(=O)([O-])[O-].NC1=NC(=O)N([C@@H]2O[C@H](COP(=O)([O-])[O-])[C@@H](O)[C@H]2O)C=C1.[H+].[H+]
Status: approved, chemically balanced.
Cross-references: KEGG R09538; MetaCyc RXN-9614

Enzymes curated in Swiss-Prot (9 proteins, 9 organisms):
- Danio rerio (Zebrafish) (Brachydanio rerio): adprm, Manganese-dependent ADP-ribose/CDP-alcohol diphosphatase (Q7T291; experimental; PMID:22848751)
- Homo sapiens (Human): ADPRM, Manganese-dependent ADP-ribose/CDP-alcohol diphosphatase (Q3LIE5; experimental; PMID:25692488)
- Rattus norvegicus (Rat): Adprm, Manganese-dependent ADP-ribose/CDP-alcohol diphosphatase (Q5M886; experimental; PMID:18352857)
- Arabidopsis thaliana (Mouse-ear cress): At4g24730, Manganese-dependent ADP-ribose/CDP-alcohol diphosphatase (Q9SB68)
- Bos taurus (Bovine): ADPRM, Manganese-dependent ADP-ribose/CDP-alcohol diphosphatase (A7YY53; by similarity)
- Mus musculus (Mouse): Adprm, Manganese-dependent ADP-ribose/CDP-alcohol diphosphatase (Q99KS6; by similarity)
- Oryza sativa subsp. japonica (Rice): Os07g0688000, Manganese-dependent ADP-ribose/CDP-alcohol diphosphatase (Q8H5F8)
- Xenopus laevis (African clawed frog): adprm, Manganese-dependent ADP-ribose/CDP-alcohol diphosphatase (Q7T0Q0; by similarity)
- Xenopus tropicalis (Western clawed frog) (Silurana tropicalis): adprm, Manganese-dependent ADP-ribose/CDP-alcohol diphosphatase (Q66JJ3; by similarity)

Literature: PMID:18352857, PMID:7819284
